Regulon: MalI regulon
Species: Vibrio angustum S14
Database: RegPrecise 3
Biological process: Maltose utilization
Regulator family: LacI
Regulator locus tag: VAS14_19066
Regulog: MalI - Vibrionales
Regulator type: Transcription factor
Regulation mode: repressor
Size: 3 genes in 2 operons
Method: comparative genomics reconstruction; positions are relative to the first gene's start codon

Regulated operons:
Operon malI
  Sites: GTGGTAAAACGTTTTATCAC at -245 (score 6); ATGATAAAACGTTTTATCAA at -153 (score 6.6); TAGATATAACGTTTTATATT at -51 (score 5.8)
  malI (VAS14_19066): Maltose regulon regulatory protein MalI
Operon malX-malY
  Sites: TTGATAAAACGTTTTATCAT at -153 (score 6.6); GTGATAAAACGTTTTACCAC at -61 (score 6)
  malX (VAS14_19061): PTS system, maltose and glucose-specific IIC component (EC 2.7.1.69) / PTS system, maltose and glucose-specific IIB component (EC 2.7.1.69)
  malY (VAS14_19056): Cystathionine beta-lyase (EC 4.4.1.8) / Maltose regulon modulator
